EC 1.14.13.248: L-aspartate N-monooxygenase (nitrosuccinate-forming) (BRENDA)
MetaCyc pathways: nitrite biosynthesis

Hagihara, R.; Katsuyama, Y.; Sugai, Y.; Onaka, H.; Ohnishi, Y. Novel desferrioxamine derivatives synthesized using the secondary metabolism-specific nitrous acid biosynthetic pathway in Streptomyces davawensis (2018), J. Antibiot., 71, 911-919 .
Organisms: Streptomyces davaonensis, Streptomyces davaonensis DSM 101723
Protein: BN159_4422 (K4QXN8) [Streptomyces davaonensis, Streptomyces davaonensis DSM 101723]
Natural substrates and products: L-aspartate + 3 NADPH + 3 H+ + 3 O2 -> (2S)-2-nitrobutanedioate + 3 NADP+ + 4 H2O [Streptomyces davaonensis, Streptomyces davaonensis DSM 101723]
Function: physiological function (gene products of BN159_4422 and BN159_4421 synthesizes nitrous acid from L-aspartic acid. Both are involved in the synthesis of desferrioxamine derivatives) [Streptomyces davaonensis]
pH optimum: 7.5 (assay at) [Streptomyces davaonensis]
Temperature optimum: 30 °C (assay at) [Streptomyces davaonensis]
Cloning: expression in Escherichia coli [Streptomyces davaonensis]
Purification: recombinant protein, purified by Ni2+ affinity chromatography [Streptomyces davaonensis]
Names used: BN159_4422 [Streptomyces davaonensis]

Sugai, Y.; Katsuyama, Y.; Ohnishi, Y. A nitrous acid biosynthetic pathway for diazo group formation in bacteria (2016), Nat. Chem. Biol., 12, 73-75 .
Organisms: Streptomyces cremeus
Protein: creE (A0A0K2JL70)
Natural substrates and products: (2S)-2-nitrosobutanedioate + NADPH + H+ + O2 -> (2S)-2-nitrobutanedioate + NADP+ + H2O; L-aspartate + 3 NADPH + 3 H+ + 3 O2 -> (2S)-2-nitrobutanedioate + 3 NADP+ + 4 H2O; L-aspartate + NADPH + H+ + O2 -> N-hydroxy-L-aspartate + NADP+ + H2O; N-hydroxy-L-aspartate + NADPH + H+ + O2 -> N,N-dihydroxy-L-aspartate + NADP+ + H2O
KM: 0.055 mM for NADPH (30°C, pH not specified in the publication); 0.125 mM for L-aspartate (30°C, pH not specified in the publication)
kcat: 1.14 s-1 for L-aspartate (30°C, pH not specified in the publication); 1.19 s-1 for NADPH (30°C, pH not specified in the publication)
Function: metabolism (CreE catalyzes iterative oxidation of L-aspartic acid to nitrosuccinic acid via N-hydroxyaspartic acid and nitrososuccinic acid. When CreE and CreD are incubated with L-aspartic acid, nitrous acid is the product. CreD accepts nitrosuccinic acid as a substrate only when it is directly delivered by CreE immediately after its synthesis. Both are involved in cremeomycin biosynthesis)
Names used: creE